Pathway figure: Simplified scheme of L-arginine/NO pathway
Paper: Transcriptional and Metabolomic Analysis of L-Arginine/Nitric Oxide Pathway in Inflammatory Bowel Disease and Its Association with Local Inflammatory and Angiogenic Response: Preliminary Findings. Małgorzata Krzystek-Korpacka, et al. Int J Mol Sci. 2020 Mar;21(5):1641. PMC7084352, F1
Possible Homo sapiens genes, matched automatically to the figure's text: PRMT1, PRMT2, PRMT5, DDAH2, DDAH1, NOS2, OTC, ARG1, ARG2, ASL, ODC1
Possible Mus musculus genes, matched automatically to the figure's text: Prmt1, Prmt2, Prmt5, Ddah2, Ddah1, Nos2, Otc, Arg1, Arg2, Asl, Odc1

Caption: Simplified scheme of L-arginine/NO pathway. Pathway players analyzed in the current study are written in black: metabolites in straight font and enzymes in italics. Inhibition is marked in red (as a dashed line if the effect is weak). PRMT, arginine N-methyltransferase; PM, plasma membrane; CATs, cationic amino acid transporters; DDAH, dimethylarginine dimethylaminohydrolase; DMA, dimethylamine; ADMA, asymmetric dimethylarginine; SDMA, symmetric dimethylarginine; NOS, nitric oxide synthase; NO, nitric oxide; ARG, arginase; ODC, ornithine decarboxylase; ASS, argininosuccinate synthase; ASL, argininosuccinate lyase; OTC, ornithine transcarbamylase; protein-CH3, methylated proteins.
